Congenital Heart Defects
Organism: Homo sapiens
Source: DisGeNet, disease

Members (37):
ABCB1, ABL1, AFF4, AHR, CAV3, CBFB, ECE1, EDN1, EDNRA, EYA1, FOLR1, GDF1, GNA11, GNAQ, GP1BB, HAND2, HIF1A, HOXA1, HOXA3, IRX5, JAG1, KLF4, MAML3, MTHFR, MYH6, NIPBL, NPPB, PITX2, POU5F1, RCAN1, SLC29A3, STRA6, TBX1, TGFB2, UFD1, VEGFA, ZEB2